GATA2 (GATA binding protein 2) (part 3 of 3)
Homo sapiens, HTRIdb

Content: experimentally verified transcription factor binding to human genes, grouped by technique and paper

Chromatin Immunoprecipitation coupled with deep sequencing, PMID 19941826, continued:
PTH2, PTH2R, PTHLH, PTK2, PTK2B, PTK7, PTMS, PTP4A1, PTP4A2, PTPA, PTPDC1, PTPN1, PTPN12, PTPN14, PTPN18, PTPN23, PTPN3, PTPN4, PTPN7, PTPN9, PTPRA, PTPRB, PTPRC, PTPRCAP, PTPRF,
PTPRH, PTPRJ, PTPRN2, PTPRR, PTPRS, PTPRT, PTPRU, PTPRVP, PTTG1, PTTG1IP, PTTG2, PTTG3P, PTX3, PUM1, PURB, PURG, PUS7, PUS7L, PWWP2B, PWWP3A, PXDC1, PXMP4, PXN, PYCARD, PYCR1,
PYCR2, PYCR3, PYDC2, PYGL, PYGM, PYY, PYY2, PYY3, QPCT, QPRT, QRICH1, QSOX2, QTGAL, QTMAN, QTRT1, R3HDM2, R3HDM4, RAB10, RAB11A, RAB11FIP1, RAB11FIP3, RAB11FIP4, RAB13, RAB14, RAB20,
RAB21, RAB25, RAB27A, RAB27B, RAB28, RAB29, RAB2A, RAB2B, RAB31, RAB32, RAB33A, RAB33B, RAB37, RAB3B, RAB3GAP2, RAB3IL1, RAB3IP, RAB42, RAB4A, RAB5IF, RAB6B, RAB7B, RAB8A, RAB8B, RABEP2,
RABGAP1L, RABGEF1, RABGGTA, RABGGTB, RABL2A, RAC1, RAC2, RACGAP1, RAD1, RAD17, RAD18, RAD23A, RAD23B, RAD51AP2, RAD51B, RAD52, RAD54L, RAD54L2, RAD9B, RADIL, RAET1E, RAF1, RAG1, RAG2, RAI14,
RAI2, RALB, RALBP1, RALGDS, RALGPS1, RALY, RAMP2, RAMP3, RAN, RANBP2, RANBP3, RANBP3L, RANBP9, RAP1A, RAP1GAP, RAP1GDS1, RAP2B, RAPGEF1, RAPGEF2, RAPGEF3, RAPGEF4, RAPGEF5, RAPGEF6, RARA, RARG,
RARRES2, RARS1, RASA3, RASAL3, RASD2, RASGEF1A, RASGEF1B, RASGEF1C, RASGRF1, RASGRP1, RASGRP3, RASGRP4, RASIP1, RASSF10, RASSF2, RASSF3, RASSF5, RASSF6, RAVER1, RB1CC1, RBAKDN, RBBP6, RBBP7, RBBP8, RBFOX2,
RBFOX3, RBKS, RBM12B, RBM15, RBM18, RBM19, RBM26, RBM27, RBM28, RBM33, RBM38, RBM41, RBM45, RBM47, RBM8A, RBMX, RBP5, RBPMS, RBPMS2, RBSN, RBX1, RC3H1, RCAN1, RCAN3, RCBTB2,
RCC1, RCC2, RCE1, RCHY1, RCL1, RCOR1, RCSD1, RD3, RDH10, RDH11, RDH14, REC114, RECK, REEP3, REEP6, RELB, RELL1, RELN, REM2, REN, REPS2, RER1, RERE, RESF1, REST,
RETREG3, REV1, REV3L, REXO1, REXO1L1P, REXO5, RFC1, RFC2, RFESD, RFFL, RFK, RFLNA, RFPL4B, RFT1, RFWD3, RFX1, RFX2, RFX7, RFXANK, RGCC, RGL1, RGL2, RGL4, RGMA, RGN,
RGS10, RGS14, RGS16, RGS18, RGS2, RGS20, RGS21, RGS3, RGS6, RGS8, RGS9, RHAG, RHBDD1, RHBDD2, RHBDL2, RHBDL3, RHBG, RHCE, RHCG, RHD, RHEB, RHEX, RHOB, RHOBTB1, RHOBTB2,
RHOBTB3, RHOC, RHOG, RHOH, RHOQ, RHOT1, RHPN1, RHPN2, RIC1, RIC3, RICTOR, RIF1, RILP, RIMBP2, RIMKLA, RIMS3, RIN1, RINL, RIOK1, RIPK2, RIPK4, RIPOR1, RIPOR3, RIPPLY3, RIT1,
RITA1, RLBP1, RLF, RLN3, RMDN1, RMDN2, RMDN3, RMI2, RMND5B, RMP24, RNASE1, RNASE10, RNASE4, RNASE7, RNASE9, RNASEL, RNASET2, RND2, RNF10, RNF103, RNF11, RNF113A, RNF113B, RNF121, RNF126,
RNF13, RNF130, RNF139, RNF14, RNF144A, RNF145, RNF149, RNF150, RNF157, RNF168, RNF170, RNF175, RNF182, RNF187, RNF19A, RNF19B, RNF2, RNF207, RNF208, RNF213, RNF216P1, RNF217, RNF220, RNF24, RNF32,
RNF32-DT, RNF34, RNF41, RNF43, RNF8, RNFT2, RNGTT, RNMT, RNPEP, RNPEPL1, RO60, ROBO2, ROCK2, ROPN1L, ROR2, RORA, RORC, RPA3, RPA4, RPAP1, RPAP2, RPAP3, RPE, RPEL1, RPF1,
RPF2, RPGRIP1, RPIA, RPL10A, RPL11, RPL12, RPL14, RPL17, RPL23, RPL26, RPL29, RPL3, RPL32, RPL32P3, RPL35, RPL36, RPL36A, RPL37, RPL38, RPL39, RPL39L, RPL6, RPL7P4, RPLP1, RPP21,
RPP25, RPP25L, RPRD1B, RPRD2, RPRML, RPS13, RPS14, RPS19, RPS19BP1, RPS21, RPS23, RPS24, RPS27L, RPS5, RPS6KA1, RPS6KA2, RPS6KA3, RPS6KA4, RPS6KC1, RPS7, RPS9, RPTOR, RPUSD3, RPUSD4, RRAGC,
RRAS2, RRBP1, RREB1, RRM1, RRM2, RRP15, RRS1, RS1, RSAD2, RSF1, RSL24D1, RSPH3, RSPH4A, RSPH9, RSPO4, RSRC1, RSRP1, RSU1, RTCA, RTF1, RTL5, RTL8B, RTL9, RTN2, RTN3,
RTN4, RTN4RL2, RTP1, RTP3, RTP5, RTTN, RUBCN, RUFY3, RUNX1, RUNX1T1, RUNX2, RUNX3, RUSC1, RUSF1, RUVBL2, RWDD1, RWDD2B, RWDD4, RXFP2, RXRA, RXRB, RYBP, RYR1, S100A10, S100A11,
S100A16, S100A6, S100A7P3, S100B, S100G, S100P, S100PBP, S100Z, S1PR1, S1PR2, SAA2, SACK1A, SACK1D, SACK1F, SACK1G, SACK1H, SACM1L, SAE1, SAFB, SAGE1, SALL2, SAMD1, SAMD11, SAMD13, SAMD14,
SAMD15, SAMD3, SAMD4A, SAMD5, SAMD7, SAMD8, SAMD9, SAMD9L, SAMHD1, SAMM50, SAMSN1, SAMTOR, SANBR, SAP130, SARAF, SARM1, SARS1, SART1, SASH1, SASH3, SATB1, SATB2, SAV1, SAXO4, SAXO5,
SAXO6, SAYSD1, SBF2, SBK1, SBNO2, SC5D, SCAF1, SCAF11, SCAF4, SCAF8, SCAI, SCAMP1, SCAMP4, SCAND1, SCAND2P, SCAND3, SCAP, SCARA5, SCARB1, SCCPDH, SCD, SCFD1, SCFD2, SCG3, SCGB1A1,
SCGB3A1, SCGN, SCIN, SCLY, SCMH1, SCML4, SCN10A, SCN5A, SCN9A, SCPEP1, SCRN2, SCRT1, SCUBE2, SDC2, SDC3, SDC4, SDCBP, SDE2, SDHAF2, SDHAF3, SDHB, SDHD, SDK1, SDK2, SDR42E1,
SDR9C7, SEC14L1, SEC14L2, SEC16A, SEC22B, SEC22C, SEC23IP, SEC24C, SEC24D, SEC63, SECISBP2, SECISBP2L, SECTM1, SELENBP1, SELENOH, SELENON, SELENOP, SELENOT, SELENOV, SELPLG, SEMA3B, SEMA3C, SEMA3D, SEMA4B, SEMA4C,
SEMA7A, SENP2, SENP5, SENP6, SEPSECS, SERBP1, SERHL2, SERINC2, SERINC5, SERP1, SERP2, SERPINB1, SERPINB6, SERPINB9, SERPINC1, SERPINF1, SERPINH1, SERTAD2, SESN1, SESN2, SESN3, SETBP1, SETD1B, SETD2, SETD3,
SETD4, SETD5, SETD7, SETMAR, SETX, SEZ6L2, SF3B5, SFI1, SFMBT1, SFMBT2, SFN, SFRP1, SFRP2, SFRP5, SFSWAP, SFXN4, SFXN5, SGCZ, SGIP1, SGK1, SGK2, SGMS1, SGO1, SGPL1, SGPP1,
SGSM3, SGTB, SH2B3, SH2D1A, SH2D1B, SH2D2A, SH2D3A, SH2D3C, SH2D4A, SH2D4B, SH2D6, SH3BGRL2, SH3BGRL3, SH3BP1, SH3BP2, SH3BP5, SH3BP5L, SH3GL1, SH3GLB1, SH3GLB2, SH3PXD2A, SH3RF3, SH3TC2, SHANK1, SHANK2,
SHARPIN, SHB, SHBG, SHC1, SHC2, SHF, SHFL, SHH, SHISA4, SHKBP1, SHLD1, SHPRH, SHQ1, SHROOM1, SHROOM3, SIAE, SIAH1, SIAH2, SIGIRR, SIGLEC12, SIGLEC14, SIGLEC15, SIGLEC16, SIGLEC17P, SIGLEC6,
SIGLEC9, SIK1, SIK3, SIL1, SIM1, SIN3B, SIPA1, SIPA1L1, SIPA1L3, SIRAL2, SIRPG, SIRT4, SIRT5, SKA1, SKAP1, SKIC3, SKIL, SKOR1, SKP1, SLAIN2, SLAMF1, SLAMF6, SLC10A3, SLC10A4, SLC10A7,
SLC11A2, SLC12A2, SLC12A3, SLC12A4, SLC12A5, SLC12A6, SLC12A7, SLC13A2, SLC13A3, SLC13A4, SLC14A1, SLC15A1, SLC16A1, SLC16A14, SLC16A5, SLC16A7, SLC16A9, SLC17A2, SLC17A3, SLC17A7, SLC18A2, SLC18B1, SLC19A1, SLC1A2, SLC1A3,
SLC1A4, SLC1A5, SLC20A1, SLC20A2, SLC22A11, SLC22A13, SLC22A14, SLC22A16, SLC22A2, SLC22A23, SLC22A3, SLC22A4, SLC22A5, SLC22A8, SLC24A2, SLC25A13, SLC25A17, SLC25A19, SLC25A2, SLC25A21, SLC25A24, SLC25A25, SLC25A32, SLC25A33, SLC25A37,
SLC25A38, SLC25A4, SLC25A42, SLC25A43, SLC25A44, SLC25A45, SLC25A51, SLC25A52, SLC26A1, SLC26A10P, SLC26A11, SLC26A5, SLC26A8, SLC26A9, SLC27A3, SLC27A5, SLC28A1, SLC28A3, SLC29A1, SLC29A3, SLC2A1, SLC2A12, SLC2A13, SLC2A2, SLC2A3,
SLC2A9, SLC30A1, SLC30A10, SLC30A2, SLC30A3, SLC30A6, SLC30A8, SLC30A9, SLC31A1, SLC32A1, SLC34A1, SLC35A2, SLC35A3, SLC35A4, SLC35B4, SLC35D1, SLC35D3, SLC35D4, SLC35E1, SLC35E3, SLC35E4, SLC35F3, SLC35F5, SLC35F6, SLC35H1,
SLC36A1, SLC37A1, SLC37A2, SLC37A3, SLC37A4, SLC38A1, SLC38A12, SLC38A2, SLC38A5, SLC38A6, SLC38A7, SLC38A8, SLC39A10, SLC39A11, SLC39A13, SLC39A3, SLC39A4, SLC39A5, SLC39A8, SLC3A1, SLC3A2, SLC40A1, SLC41A1, SLC43A1, SLC43A3,
SLC44A2, SLC44A4, SLC44A5, SLC45A1, SLC45A3, SLC45A4, SLC48A1, SLC49A3, SLC4A1, SLC4A2, SLC4A3, SLC4A4, SLC4A5, SLC50A1, SLC52A3, SLC5A11, SLC5A3, SLC5A7, SLC60A1, SLC60A2, SLC61A1, SLC66A1, SLC66A1LP, SLC66A2, SLC68A1,
SLC6A17, SLC6A18, SLC6A19, SLC6A2, SLC6A4, SLC6A5, SLC6A6, SLC6A8, SLC6A9, SLC71A1, SLC7A1, SLC7A10, SLC7A11, SLC7A14, SLC7A2, SLC7A3, SLC7A5, SLC7A5P2, SLC7A6, SLC7A8, SLC8B1, SLC9A1, SLC9A2, SLC9A8, SLC9A9,
SLCO1A2, SLCO2B1, SLFN12L, SLFN14, SLFNL1, SLIT1, SLIT3, SLMAP, SLTM, SMAD2, SMAD3, SMAD4, SMAD5, SMAD5-AS1, SMAD6, SMAD7, SMAP2, SMARCA2, SMARCA4, SMARCA5, SMARCAL1, SMARCD2, SMARCD3, SMC1A, SMC3,
SMC6, SMCHD1, SMCO1, SMCO4, SMG5, SMIM1, SMIM12, SMIM15, SMIM19, SMIM2, SMIM29, SMIM3, SMIM30, SMIM43, SMNDC1, SMOX, SMPD1, SMPD3, SMS, SMTN, SMTNL2, SMUG1, SMURF1, SMURF2, SMYD2,
SMYD3, SMYD4, SMYD5, SNAI1, SNAI3, SNAP23, SNAPC3, SNAPC5, SNCA, SND1, SND1-IT1, SNN, SNPH, SNRK, SNRNP35, SNRNP48, SNRNP70, SNRPB, SNRPC, SNRPD1, SNRPD2, SNRPF, SNRPG, SNTA1, SNU13,
SNUPN, SNW1, SNX1, SNX11, SNX12, SNX13, SNX18, SNX20, SNX21, SNX22, SNX24, SNX25, SNX27, SNX29, SNX30, SNX32, SNX4, SNX5, SNX6, SNX8, SNX9, SOAT1, SOBP, SOCS3, SOCS6,
SOCS7, SOD1, SOD2, SOFU1, SORBS1, SORBS3, SORCS1, SORD, SORT1, SOS1, SOS2, SOST, SOSTDC1, SOWAHA, SOWAHB, SOX17, SOX21, SOX5, SOX6, SOX7, SP1, SP3, SP4, SP5, SP8,
SPACA3, SPACA5, SPAG17, SPAG4, SPAG8, SPAG9, SPATA12, SPATA16, SPATA2, SPATA31G1, SPATA31H1, SPATA46, SPATA6, SPATA9, SPATC1L, SPATS2, SPC24, SPC25, SPCS3, SPDEF, SPDYC, SPECC1, SPECC1L, SPEN, SPG7,
SPHK1, SPHK2, SPI1, SPIB, SPIDR, SPINK2, SPINK4, SPINK9, SPINT2, SPIRE1, SPIRE2, SPMIP10, SPMIP2, SPMIP3, SPMIP6, SPMIP8, SPN, SPNS3, SPOCD1, SPOCK1, SPOCK2, SPON1, SPON2, SPOP, SPPL2B,
SPPL2C, SPPL3, SPR, SPRED1, SPRED2, SPRED3, SPRING1, SPRR2A, SPRY1, SPRY2, SPRY3, SPRY4, SPSB1, SPTA1, SPTAN1, SPTB, SPTBN1, SPTBN2, SPTBN4, SPTBN5, SPTLC1, SPTSSA, SPTY2D1, SQSTM1, SRBD1,
SRC, SRCAP, SRCIN1, SRD5A3, SREBF1, SREBF2, SRF, SRGAP3, SRGN, SRI, SRM, SRP54, SRP72, SRPK1, SRPK2, SRRM1, SRRM2, SRRM3, SRRM4, SRSF1, SRSF2, SRSF3, SRSF4, SRSF5, SRSF6,
SRXN1, SS18, SS18L1, SSBP2, SSBP3, SSC4D, SSH1, SSH2, SSMEM1, SSPN, SSPOP, SSR2, SSR3, SST, SSTR2, SSU72, SSUH2, SSX2IP, ST13, ST3GAL1, ST3GAL2, ST3GAL3, ST3GAL4, ST3GAL5, ST6GAL1,
ST6GALNAC1, ST6GALNAC2, ST6GALNAC4, ST7, ST7L, ST8SIA1, ST8SIA2, ST8SIA5, ST8SIA6, STAB1, STAB2, STAC2, STAG1, STAG3, STAM, STAP1, STAP2, STAR, STARD10, STARD13, STARD3NL, STARD4, STARD5, STARD7-AS1, STARD8,
STARD9, STAT1, STAT5A, STAT5B, STAT6, STAU1, STAU2, STBD1, STC1, STC2, STEAP1B, STEAP3, STH, STIM1, STIM2, STIMATE, STING1, STK10, STK11, STK17A, STK17B, STK24, STK26, STK3, STK31,
STK32C, STK38, STK39, STMN1, STMN3, STOM, STOML1, STOML3, STON2, STPG1, STPG4, STRBP, STRIP2, STRN3, STRN4, STS, STT3B, STUM, STX11, STX12, STX16, STX1A, STX2, STX3, STXBP1,
STXBP2, STXBP4, STXBP5, STXBP5L, STXBP6, STYXL1, SUCNR1, SUCO, SUDS3, SULT1A1, SULT1C4, SULT2A1, SULT2B1, SUMF1, SUMO1, SUN1, SUN2, SUPT4H1, SUPT5H, SUPT7L, SUSD1, SUSD3, SUSD4, SUSD5, SUSD6,
SUV39H1, SUV39H2, SUZ12P1, SV2B, SVBP, SVEP1, SVIL, SWAP70, SYBU, SYCE2, SYCN, SYCP2L, SYDE2, SYF2, SYN2, SYNC, SYNE1, SYNGAP1, SYNGR1, SYNGR2, SYNJ2, SYNPO, SYNPO2L, SYNRG, SYPL1,
SYT10, SYT2, SYT3, SYT6, SYTL3, SYTL4, SYTL5, SYVN1, SZRD1, SZT2, TAB1, TAB2, TAB3, TAC1, TAC3, TAC4, TACC1, TACR1, TACR2, TACSTD2, TADA3, TAF11, TAF1B, TAF1D, TAF4B,
TAF6, TAF7L, TAF8, TAFA2, TAFA3, TAFA4, TAGLN2, TAL1, TAL2, TANC1, TANC2, TANGO6, TANK, TAOK3, TAP1, TARBP1, TARS1, TARS3, TAS1R3, TAS2R40, TAS2R41, TAS2R60, TATDN2, TATDN3, TAX1BP1,
TAX1BP3, TBC1D1, TBC1D10A, TBC1D10B, TBC1D14, TBC1D19, TBC1D2, TBC1D20, TBC1D21, TBC1D22A, TBC1D22B, TBC1D23, TBC1D24, TBC1D25, TBC1D31, TBC1D3P5, TBC1D4, TBC1D5, TBC1D7, TBCA, TBCB, TBCD, TBCE, TBCK, TBKBP1,
TBL1X, TBL1XR1, TBL2, TBPL1, TBX18, TBX19, TBX3, TBX4, TBXA2R, TBXAS1, TCAF1, TCAIM, TCAP, TCEA1, TCEAL8, TCEAL9, TCEANC2, TCF15, TCF20, TCF3, TCF4, TCF7, TCFL5, TCHHL1, TCIRG1,
TCN1, TCP10L, TCP11L2, TDG, TDH, TDP1, TDRD9, TDRKH, TEAD1, TEAD3, TEAD4, TEC, TECPR1, TECR, TEF, TEFM, TEKT5, TENM1, TENM4, TENT4A, TENT5B, TENT5C, TENT5D, TEPSIN, TERB2,
TERF2, TES, TESC, TESK2, TESPA1, TET1, TET2, TET3, TEX13A, TEX14, TEX15, TEX2, TEX264, TEX56P, TEX9, TF, TFAM, TFAP2B, TFAP4, TFB2M, TFCP2, TFDP2, TFE3, TFEB, TFF3,
TFG, TFIP11, TFPI, TFR2, TFRC, TG, TGFB1I1, TGFB2, TGFB3, TGFBI, TGFBR1, TGIF1, TGM1, TGM2, TGM3, TGM5, TGM6, TGM7, THADA, THAP1, THAP12, THAP2, THAP3, THBD, THBS1,
THEM4, THEMIS2, THG1L, THNSL2, THOC1, THOC2, THRA, THRAP3, THRB, THUMPD1, TIAM2, TICRR, TIFAB, TIGAR, TIGD3, TIMCCP1, TIMELESS, TIMM10, TIMM17B, TIMM29, TIMM50, TIMP2, TIMP3, TINAGL1, TINCR,
TIPARP, TIPE1, TIPE3, TIPRL, TJAP1, TJP1, TJP2, TJP3, TK2, TKFC, TKT, TLCD1, TLCD4, TLDC2, TLE2, TLE3, TLE4, TLE5, TLE6, TLK1, TLN1, TLN2, TLR10, TLR5, TLR6,
TLX1NB, TM2D1, TM4SF19, TM6SF1, TM9SF2, TM9SF4, TMA16, TMBIM1, TMC1, TMC5, TMC6, TMC8, TMCC1, TMCC2, TMCC3, TMCO4, TMCO6, TMED1, TMED2, TMED4, TMED8, TMEFF2, TMEM100, TMEM105, TMEM106B,
TMEM106C, TMEM107, TMEM108, TMEM11, TMEM116, TMEM120A, TMEM120B, TMEM123, TMEM130, TMEM131, TMEM131L, TMEM132D, TMEM132E, TMEM135, TMEM138, TMEM140, TMEM141, TMEM144, TMEM14B, TMEM14C, TMEM14EP, TMEM158, TMEM161A, TMEM164, TMEM167B,
TMEM168, TMEM170B, TMEM174, TMEM177, TMEM178A, TMEM182, TMEM183A, TMEM185B, TMEM186, TMEM200B, TMEM204, TMEM205, TMEM209, TMEM215, TMEM217, TMEM219, TMEM222, TMEM229B, TMEM231, TMEM242, TMEM244, TMEM245, TMEM248, TMEM25, TMEM250,
TMEM255A, TMEM259, TMEM26, TMEM268, TMEM270, TMEM273, TMEM277P, TMEM33, TMEM38B, TMEM39A, TMEM41B, TMEM43, TMEM51, TMEM52B, TMEM59, TMEM60, TMEM62, TMEM63B, TMEM64, TMEM68, TMEM72, TMEM74B, TMEM86A, TMEM87B, TMEM9,
TMEM91, TMEM94, TMEM98, TMIGD1, TMOD1, TMOD2, TMOD3, TMPPE, TMPRSS11B, TMPRSS11F, TMPRSS13, TMPRSS4, TMPRSS5, TMPRSS9, TMSB4X, TMT1A, TNFAIP3, TNFAIP8, TNFRSF10A, TNFRSF14, TNFRSF19, TNFRSF1A, TNFRSF1B, TNFRSF21, TNFRSF6B,
TNFRSF8, TNFSF10, TNFSF14, TNFSF18, TNFSF4, TNFSF9, TNIK, TNIP1, TNIP2, TNK2, TNNI1, TNNI2, TNNI3, TNPO1, TNPO2, TNPO3, TNR, TNRC18, TNRC6A, TNRC6B, TNRC6C, TNS1, TNS3, TNXB, TOB1,
TOB2, TOGARAM2, TOM1L1, TOMM20, TOMM22, TOMM34, TOMM40, TOMM5, TONSL, TOP1, TOP1MT, TOP2A, TOP2B, TOP3A, TOPORS, TOR1AIP1, TOR1B, TOR2A, TOR3A, TOR4A, TOX, TOX2, TP53BP1, TP53BP2, TP53I3,
TP53INP2, TP53TG1, TP73, TPCN1, TPCN2, TPD52, TPD52L1, TPGS1, TPH2, TPK1, TPM3, TPM4, TPP1, TPP2, TPPP, TPR, TPRA1, TPRG1L, TPST2, TPT1P8, TRA, TRA2B, TRAC, TRAF1, TRAF2,
TRAF3, TRAF3IP2, TRAF3IP3, TRAF4, TRAF5, TRAFD1, TRAIP, TRAK1, TRAK2, TRAM2, TRANK1, TRAP1, TRAPPC14, TRAPPC3, TRAPPC3L, TRAPPC4, TRAPPC9, TRARG1, TRB, TRBV30, TRDMT1, TRDN, TREH, TREM1, TREML2,
TRHDE, TRIB1, TRIB2, TRIM11, TRIM2, TRIM24, TRIM25, TRIM27, TRIM29, TRIM31, TRIM33, TRIM38, TRIM41, TRIM42, TRIM45, TRIM5, TRIM55, TRIM56, TRIM58, TRIM59, TRIM6, TRIM6-TRIM34, TRIM62, TRIM63, TRIM67,
TRIM69, TRIM7, TRIM71, TRIM72, TRIM8, TRIO, TRIT1, TRMO, TRMT10B, TRMT11, TRMT1L, TRMT44, TRMT5, TRMT9B, TRPA1, TRPC1, TRPC3, TRPC4, TRPC4AP, TRPC7, TRPM1, TRPM4, TRPM6, TRPM7, TRPS1,
TRPV2, TRPV5, TRPV6, TSC22D1, TSC22D2, TSC22D3, TSC22D4, TSEN15, TSFM, TSGA10, TSGA10IP, TSHZ2, TSKU, TSLIG1, TSLIG3A, TSLIG3B, TSN, TSNAX, TSNAXIP1, TSPAN1, TSPAN10, TSPAN11, TSPAN13, TSPAN14, TSPAN15,
TSPAN17, TSPAN18, TSPAN2, TSPAN32, TSPAN33, TSPAN5, TSPAN7, TSPAN8, TSPAN9, TSPEAR, TSPOAP1, TSPYL3, TSPYL4, TSPYL5, TSSC4, TSSK3, TSTD2, TTBK1, TTC17, TTC19, TTC21A, TTC23L, TTC27, TTC28, TTC28-AS1,
TTC29, TTC3, TTC32, TTC39A, TTC4, TTC7A, TTC7B, TTC9B, TTLL10, TTLL11, TTLL12, TTLL4, TTLL5, TTLL7, TTLL9, TTYH2, TUBA1B, TUBA1C, TUBB, TUBB1, TUBB2A, TUBB2B, TUBB3, TUBB4B, TUBB6,
TUBD1, TUFT1, TUG1, TULP2, TULP4, TUSC3, TUT1, TUT4, TUT7, TWSG1, TXK, TXLNB, TXLNG, TXNDC15, TXNDC16, TXNDC2, TXNDC5, TXNDC8, TXNIP, TXNL1, TXNRD1, TYK2, TYMS, TYMSOS, TYRO3,
TYW1, TYW1B, TYW2, TYW5, U2AF1, U2AF2, UACA, UAP1, UBA3, UBA6, UBAC1, UBAC2, UBALD2, UBAP2, UBAP2L, UBASH3A, UBASH3B, UBB, UBC, UBE2C, UBE2D3, UBE2D4, UBE2E1, UBE2E3, UBE2G2,
UBE2H, UBE2I, UBE2J1, UBE2J2, UBE2O, UBE2Q2, UBE2QL1, UBE2V1, UBE2V2, UBE2W, UBE3A, UBE3C, UBE3D, UBE4B, UBL4B, UBLCP1, UBN1, UBN2, UBOX5, UBP1, UBQLN3, UBQLN4, UBR1, UBR2, UBR3,
UBR4, UBR5, UBTF, UBXN10, UBXN11, UBXN4, UBXN8, UCA1, UCHL5, UCK2, UCP2, UCP3, UEVLD, UFSP1, UGCG, UGGT1, UGT2B10, UIMC1, ULK4, UMODL1, UMPS, UNC13B, UNC13D, UNC45A, UNC5A,
UNC5B, UNC5CL, UNCX, UPB1, UPP1, UPP2, UQCC1, UQCR10, UQCR11, UQCRB, UQCRH, URB2, URI1, URM1, UROD, UROS, USF1, USP10, USP12, USP14, USP15, USP16, USP2, USP20, USP22,
USP24, USP25, USP27X-DT, USP28, USP3, USP32, USP33, USP34, USP35, USP36, USP42, USP44, USP47, USP48, USP49, USP50, USP51, USP53, USP54, USP6NL, USP7, USP9X, UTP11, UTP14C, UTP18,
UTP25, UTP3, UTP4, UTRN, UTS2, UVRAG, UXS1, UXT, VAMP2, VAMP3, VAMP4, VAMP5, VANGL1, VANGL2, VAPA, VAPB, VARS2, VASP, VAT1, VAV2, VAV3, VBP1, VCAM1, VCAN, VCF1,
VCL, VCPIP1, VDAC1, VDAC2, VDAC3, VEGFA, VEPH1, VEZT, VGLL2, VGLL4, VIL1, VILL, VIM, VIPR2, VIRMA, VMA22, VN1R10P, VNN2, VOPP1, VPS11, VPS13A, VPS13B, VPS13C, VPS13D, VPS18,
VPS25, VPS26B, VPS26C, VPS33B, VPS35L, VPS37A, VPS37B, VPS37C, VPS39, VPS41, VPS45, VPS50, VPS52, VPS53, VPS8, VPS9D1, VRK1, VRK2, VSIG4, VSIR, VSNL1, VSTM2L, VSTM4, VSX2, VTCN1,
VTI1A, VTI1B, VTN, VWA5A, VWA5B1, VWA8, VWCE, WARS1, WARS2, WASF1, WASF2, WASL, WBP1L, WBP2, WBP4, WDFY2, WDFY4, WDR1, WDR13, WDR18, WDR20, WDR25, WDR31, WDR33, WDR36,
WDR43, WDR44, WDR48, WDR55, WDR59, WDR64, WDR7, WDR70, WDR74, WDR75, WDR81, WDR88, WDSUB1, WDTC1, WEE1, WFDC12, WFDC3, WFIKKN2, WFS1, WHRN, WIF1, WIPF1, WIPF3, WIPI1, WIZ,
WLS, WNK2, WNK4, WNT10A, WNT10B, WNT11, WNT16, WNT2, WNT2B, WNT3, WNT4, WNT5B, WNT7A, WNT9A, WNT9B, WRAP53, WRN, WRNIP1, WSB1, WSCD1, WSCD2, WT1-AS, WTAP, WWOX, WWP2,
XBP1, XCL2, XIAP, XIRP1, XK, XKR5, XKR8, XPA, XPNPEP1, XPO1, XPO5, XPO6, XPO7, XPR1, XRCC2, XTBD1, XXYLT1, YAE1, YARS1, YEATS2, YES1, YIF1B, YJU2, YJU2B, YLPM1,
YOD1, YPEL2, YPEL3, YPEL4, YPEL5, YWHAE, YWHAH, YWHAQ, YWHAZ, YY1, YY1AP1, ZAN, ZAP70, ZBED5, ZBED8L, ZBTB12, ZBTB16, ZBTB17, ZBTB20, ZBTB22, ZBTB25, ZBTB37, ZBTB38, ZBTB39, ZBTB4,
ZBTB40, ZBTB43, ZBTB47, ZBTB48, ZBTB6, ZBTB7B, ZBTB7C, ZBTB8A, ZBTB9, ZC2HC1C, ZC3H10, ZC3H11A, ZC3H12A, ZC3H12C, ZC3H12D, ZC3H13, ZC3H14, ZC3H15, ZC3H18-DT, ZC3H4, ZC3H6, ZC3H7A, ZC3H7B, ZC3H8, ZC3HAV1,
ZC3HAV1L, ZC3HC1, ZCCHC10, ZCCHC2, ZCCHC7, ZDHHC11, ZDHHC14, ZDHHC17, ZDHHC19, ZDHHC20, ZDHHC4, ZDHHC5, ZDHHC6, ZDHHC7, ZEB1, ZEB2, ZFAND1, ZFAND3, ZFAND6, ZFAT, ZFC3H1, ZFHX3, ZFP36, ZFP36L1, ZFP36L2,
ZFP41, ZFP64, ZFP69B, ZFPM1, ZFPM2, ZFX, ZFYVE21, ZFYVE27, ZFYVE28, ZFYVE9, ZGLP1, ZHX2, ZHX3, ZIC3, ZKSCAN3, ZKSCAN8, ZMAT2, ZMAT3, ZMAT4, ZMIZ1, ZMIZ1-AS1, ZMIZ2, ZMPSTE24, ZMYM4, ZMYND11,
ZMYND8, ZNF107, ZNF114, ZNF117, ZNF133, ZNF138, ZNF148, ZNF16, ZNF169, ZNF175, ZNF180, ZNF181, ZNF182, ZNF184, ZNF195, ZNF202, ZNF207, ZNF217, ZNF219, ZNF23, ZNF235, ZNF236, ZNF250, ZNF251, ZNF252P,
ZNF253, ZNF254, ZNF267, ZNF268, ZNF273, ZNF275, ZNF280D, ZNF282, ZNF292, ZNF30, ZNF311, ZNF318, ZNF32, ZNF321P, ZNF322, ZNF324B, ZNF326, ZNF331, ZNF335, ZNF33B, ZNF341, ZNF347, ZNF354A, ZNF354B, ZNF358,
ZNF365, ZNF366, ZNF367, ZNF384, ZNF385A, ZNF385B, ZNF395, ZNF398, ZNF414, ZNF423, ZNF428, ZNF438, ZNF439, ZNF44, ZNF440, ZNF441, ZNF442, ZNF444, ZNF445, ZNF45, ZNF451, ZNF467, ZNF469, ZNF474, ZNF48,
ZNF485, ZNF488, ZNF503, ZNF507, ZNF510, ZNF511, ZNF518B, ZNF521, ZNF526, ZNF542P, ZNF544, ZNF546, ZNF557, ZNF563, ZNF565, ZNF566, ZNF57, ZNF572, ZNF574, ZNF579, ZNF581, ZNF582, ZNF585B, ZNF587, ZNF592,
ZNF595, ZNF598, ZNF609, ZNF611, ZNF613, ZNF618, ZNF621, ZNF622, ZNF641, ZNF644, ZNF648, ZNF652, ZNF653, ZNF655, ZNF662, ZNF664, ZNF669, ZNF670, ZNF675, ZNF678, ZNF680, ZNF683, ZNF684, ZNF688, ZNF69,
ZNF691, ZNF692, ZNF696, ZNF7, ZNF703, ZNF706, ZNF709, ZNF76, ZNF768, ZNF77, ZNF770, ZNF771, ZNF774, ZNF775, ZNF776, ZNF778, ZNF782, ZNF786, ZNF787, ZNF789, ZNF79, ZNF792, ZNF799, ZNF800, ZNF804B,
ZNF808, ZNF823, ZNF83, ZNF830, ZNF833P, ZNF846, ZNF876P, ZNF92, ZNF93, ZNHIT3, ZNRD2, ZNRF1, ZNRF4, ZP1, ZPBP, ZRANB1, ZSCAN21, ZSCAN22, ZSCAN23, ZSCAN25, ZSCAN30, ZSCAN31, ZSCAN32, ZSCAN5A, ZSCAN5B,
ZSCAN9, ZSWIM1, ZSWIM2, ZSWIM4, ZSWIM5, ZSWIM8, ZXDC, ZYX, ZZEF1, ZZZ3

Chromatin Immunoprecipitation, PMID 19522008 (2):
GFI1B MYC

Chromatin Immunoprecipitation, PMID 20156195 (1):
HCRTR2

Electrophoretic Mobility Shift Assay, PMID 10734088 (1):
CYBB

Electrophoretic Mobility Shift Assay, PMID 16153155 (1):
ADH1A

Electrophoretic Mobility Shift Assay, PMID 19212333 (1):
WT1

Electrophoretic Mobility Shift Assay, PMID 19279013 (1):
RNASE2

Electrophoretic Mobility Shift Assay, PMID 8677751 (1):
- EPO (erythropoietin)

Electrophoretic Mobility Shift Assay, PMID 9028949 (1):
PECAM1
